dicyanocobinamide
Homo sapiens, Comparative Toxicogenomics Database, MeSH C513735

Interactions in context:
- 1H-(1,2,4)oxadiazolo(4,3-a)quinoxalin-1-one promotes the reaction [dicyanocobinamide results in increased activity of [GUCY1A1 protein binds to GUCY1B1 protein]] (PMID 22171090)
- 3-(4-Amino-5-cyclopropylpyrimidine-2-yl)-1-(2-fluorobenzyl)-1H-pyrazolo(3,4-b)pyridine promotes the reaction [dicyanocobinamide results in increased activity of [GUCY1A1 protein binds to GUCY1B1 protein]] (PMID 22171090)
- dicyanocobinamide inhibits the reaction [1,1-diethyl-2-hydroxy-2-nitrosohydrazine results in increased activity of [GUCY1A1 protein binds to GUCY1B1 protein]] (PMID 22171090)
- dicyanocobinamide promotes the reaction [3-(4-Amino-5-cyclopropylpyrimidine-2-yl)-1-(2-fluorobenzyl)-1H-pyrazolo(3,4-b)pyridine results in increased activity of [GUCY1A1 protein binds to GUCY1B1 protein]] (PMID 22171090)
- dicyanocobinamide promotes the reaction [5-chloro-2-(5-chlorothiophene-2-sulfonylamino)-N-(4-(morpholine-4-sulfonyl)phenyl)benzamide results in increased activity of [GUCY1A1 protein binds to GUCY1B1 protein]] (PMID 22171090)
- dicyanocobinamide promotes the reaction [BAY 58-2667 results in increased activity of [GUCY1A1 protein binds to GUCY1B1 protein]] (PMID 22171090)
- dicyanocobinamide results in increased activity of [GUCY1A1 protein binds to GUCY1B1 protein] (PMID 22171090)
- [dicyanocobinamide results in increased activity of [GUCY1A1 protein binds to GUCY1B1 protein]] which results in increased metabolism of Guanosine Triphosphate (PMID 22171090)

Effects on cell and tissue processes:
- [dicyanocobinamide co-treated with 3-(4-Amino-5-cyclopropylpyrimidine-2-yl)-1-(2-fluorobenzyl)-1H-pyrazolo(3,4-b)pyridine] results in increased positive regulation of guanylate cyclase activity, in Mammary Glands, Human, Cell Line, Tumor (PMID 22171090)
